PKP2
Type: protein
Organism: Homo sapiens
Identifier: Q99959
Protein name: Plakophilin-2

Curated causal relations that act on it:
- ZEB2 (Zinc finger E-box-binding homeobox 2) represses the expression of PKP2 by transcriptional regulation.
  Evidence (PMID 16314317; Homo sapiens): SIP1/ZEB2 is a member of the δEF-1 family of two-handed zinc finger nuclear factors. The expression of these transcription factors is associated with epithelial mesenchymal transitions (EMT) during development. we could demonstrate physical interaction at the chromatin level between SIP1 and the promoter regions of E-cadherin, plakophilin 2, connexin 26 and ZO-3, all of which contain SIP1-binding sites. Hence, we have to conclude that E-cadherin and other junctional genes are simultaneously downregulated as part of the SIP1 driven reprogramming during EMT.